Pathway: purine nucleotide biosynthesis
Organism: Yersinia pestis (strain Pestoides F)

Class: Purine metabolism

Regulator: HTH-type transcriptional repressor PurR, gene purR (YPDSF_0760), UniProt A4TIQ4
  Function: Is the main repressor of the genes involved in the de novo synthesis of purine nucleotides, regulating purB, purC, purEK, purF, purHD, purL, purMN and guaBA expression. PurR is allosterically activated to bind its cognate DNA by binding the purine corepressors, hypoxanthine or guanine, thereby effecting transcription repression.
